Protein complexes predicted from mass spectrometry experiments, hu.MAP 3.0, confidence level 1 of 6 (1 is the highest)
Organism: Homo sapiens

Complex 00880.1: CHRNB2, OCA2, ST6GALNAC6, DSE
Complex 00881.1: UBE2N, UBE2V1, UBE2V2, ZNRF1
Complex 00882.1: MICU3, MICU1
Complex 00883.1: PCP2, TMEM38A
Complex 00884.1: PROZ, FOXG1, IP6K3, ATP23
Complex 00885.1: LAMA1, SLC25A22
Complex 00886.1: LPL, XDH, MTRFR
Complex 00887.1: RHOC, RHOA, XPNPEP1
Complex 00888.1: CARTPT, CDNF, EFCAB13, LYRM4, NFS1
Complex 00889.1: CRH, C9orf85
Complex 00890.1: EIF1AY, EIF1AX
Complex 00891.1: HOXB7, HOXA7
Complex 00892.1: HCK, SLC60A2, C1orf74
Complex 00893.1: MCAM, CNTN1
Complex 00894.1: USP2, NPSR1, OTUB2
Complex 00895.1: POR, CLCN4, CLCN5, ABCA3, ABCB9, TMEM9B, ARFGEF1
Complex 00896.1: ZC2HC1C, SIKE1
Complex 00897.1: DSTYK, PTRH2
Complex 00898.1: PPP1R15A, LRRC61, PLEKHA1
Complex 00899.1: PARN, BYSL
Complex 00900.1: MAP1S, H2BW1, ELMOD3
Complex 00901.1: PDE6D, UBL3, ARL3, TBC1D10A, INPP5E, FBXO10
Complex 00902.1: USP27X, ATXN7, SUPT3H, TADA3, TAF5L, SUPT7L, TAF10, ATXN7L3, TAF12, TAF9, ATXN7L2, USP51, TADA2B, SUPT20H, KAT2A, KAT2B, TADA1, SGF29, TAF9B, ENY2, USP22, TRRAP, TAF6L
Complex 00903.1: ALDH3B1, ALDH3B2, PPT1
Complex 00904.1: SPINK7, ZER1
Complex 00905.1: OC90, GSTCD
Complex 00906.1: CST1, PLEKHG6, RNF141
Complex 00907.1: NBR1, GLIPR1L2
Complex 00908.1: CPB1, DOHH, EIF5A2
Complex 00909.1: MTMR11, PRUNE2, THSD7B
Complex 00910.1: BIRC5, INCENP, AURKC
Complex 00911.1: UPRT, UCK2, UCK1, UCKL1
Complex 00912.1: TBCE, SFTA2
Complex 00913.1: KCNH2, KCNH7
Complex 00914.1: ALOX5, MIIP
Complex 00915.1: NHLRC2, PDXP
Complex 00916.1: CYP1A1, HPCAL4
Complex 00917.1: IFNGR2, LSMEM1
Complex 00918.1: TGM1, S100A14
Complex 00919.1: LRRC32, TNFRSF10D, NAGPA
